Reaction: CO2 (MNXM13) + phenazine-1-carboxylate (MNXM9013) + 2 H2O (WATER) = 2 (5S,6S)-6-amino-5-hydroxycyclohexa-1,3-diene-1-carboxyate (MNXM3745)
Not balanced or not checked.

The same reaction in each source database:
- ModelSEED: 2 trans-2,3-dihydro-3-hydroxyanthranilic acid = 2 H2O + CO2 + 7 H+ + phenazine-1-carboxylic acid

Names: phenazine-1-carboxylic acid synthesis, step 3; PCAs

Source identifiers: ModelSEED rxn13885
MetaNetX MNXR137798
